Pathway figure: Molecular and cellular mechanisms underlying age-related thymic involution and its impact on T-cell development
Paper: Immunosenescence and the Geriatric Giants: Molecular Insights into Aging and Healthspan. Deasy Fetarayani, et al. Med Sci (Basel). 2025 Sep;13(3). PMC12372083, F1
Candidate Homo sapiens genes, from OCR of the figure and alias matching: LIF, OSM, CD44, CD4, MYC, E2F3, FOXN1, FGF21, IGF1, GHSR
Candidate Mus musculus genes, from OCR of the figure and alias matching: Il1, Lif, Osm, Cd44, Cd4, dp, Myc, E2f3, Foxn1, Fgf21, Ghsr, Wnt4

Caption: Molecular and cellular mechanisms underlying age-related thymic involution and its impact on T-cell development. In the young thymus, lymphoid progenitors from the bone marrow enter the thymic cortex and progress through distinct stages of thymocyte maturation: double-negative (DN1–DN4), double-positive (DP), and ultimately into mature CD4+ and CD8+ T cells in the medulla. Protective factors, such as transcription factors (Foxn1, E2F3, myc), miR-181a-5p, growth factors (FGF21, IGF-1, KGF), cytokines (IL-7, IL-22), and hormones like leptin, growth hormone, and ghrelin, along with Wnt4 signaling and Lamin-B1, maintain thymic structure and function. In contrast, age-related thymic involution is driven by promoting factors such as sex hormones, obesity, miR-125a-5p, miR-205-5p, inflammatory cytokines (IL-6, SCF, IL-1β, LIF), Wnt signaling component Axin, and other molecules, including OSM and Follistatin. Thymic involution results in reduced naïve T-cell output, the expansion of memory/senescent T cells, impaired central tolerance, weakened vaccine responses, delayed T-cell recovery post-insult, altered T-cell phenotypes, and increased susceptibility to infection and cancer. (DN: double-negative thymocyte (CD4−CD8−); DP: double-positive thymocyte (CD4+CD8+); CD: cluster of differentiation; FGF21: fibroblast growth factor 21; IGF-1: insulin-like growth factor 1; KGF: keratinocyte growth factor; IL: interleukin; SCF: stem cell factor; LIF: leukemia inhibitory factor; OSM: oncostatin M; Foxn1: forkhead box N1; E2F3: E2F transcription factor 3; myc: proto-oncogene c-Myc; GHSR: ghrelin receptor; Wnt: wingless/integrated signaling pathway)
